Pentose and glucuronate interconversions in an organism that the file does not name
Subsystem of OptFlux repository model iCyp752, a genome-scale metabolic model of an organism that the file does not name. It holds 2 reactions and 1 gene.
The model file names no subsystems; reactions are grouped by the subsystem or pathway that their identifiers have in BiGG, VMH, KEGG or MetaCyc, so a group may be only a fragment of its pathway.

- H+ + UTP + Glucose-1-phosphate ⇌ PPi + UDP-glucose in the cytosol. UTP:alpha-D-glucose-1-phosphate uridylyltransferase (EC 2.7.7.9), no gene assigned.
- H2O + 2 NAD + UDP-glucose ⇌ 2 NADH + 3 H+ + UDPglucuronate in the cytosol. UDPglucose:NAD+ oxidoreductase (EC 1.1.1.22), encoded by PCC8801_0894.